BLTP2 (Homo sapiens): relations recorded in Comparative Toxicogenomics Database
Gene-to-gene relations here were derived automatically, often by joining two papers through a shared chemical. They need not mean that one gene acts on the other.

BLTP2 has its state changed by CXCL8 [PMID 25435355, 28238931]; HSPA1A [PMID 25435355, 31730894].
BLTP2 is affected by 17beta-estradiol [PMID 23019147]; Enterolactone [PMID 19167446]; FR900359 [PMID 37730182]; N(alpha)-methyl-L-tryptophan [PMID 31054353]; Resveratrol [PMID 23557933]; Selenium [PMID 19244175]; Vitamin E [PMID 19244175]; aflatoxin B1 [PMID 27153756]; benzo[a]pyrene [PMID 25435355]; benzo[a]pyrene diol epoxide I [PMID 20018196]; bisphenol A [PMID 31601247]; caffeine [PMID 35688186]; coumestrol [PMID 19167446]; doxorubicin [PMID 29803840]; fulvestrant [PMID 31601247]; geldanamycin [PMID 26705709]; paracetamol [PMID 21420995]; sunitinib [PMID 31533062]; testosterone enanthate [PMID 17440010]; valproic acid [PMID 25979313].